MNXR148243: L-glycol:NAD+ oxidoreductase

Reaction: NADH (MNXM10) + a 2-hydroxycarbonyl (MNXM733550) = an L-glycol (MNXM3038) + NAD(+) (MNXM8)
Not balanced or not checked.
Compounds:
- NADH (MNXM10; chebi:57945), C21H27N7O14P2, charge -2, SMILES NC(=O)C1=CN([C@@H]2O[C@H](COP(=O)([O-])OP(=O)([O-])OC[C@H]3O[C@@H](N4C=NC5=C4N=CN=C5N)[C@H](O)[C@@H]3O)[C@@H](O)[C@H]2O)C=CC1
- a 2-hydroxycarbonyl (MNXM733550; chebi:52501), C2H3O2*, charge 0, SMILES [*]C(=O)CO
- an L-glycol (MNXM3038; chebi:27636), C2H5O2*, charge 0, SMILES [*][C@@H](O)CO
- NAD(+) (MNXM8; chebi:57540), C21H26N7O14P2, charge -1, SMILES NC(=O)C1=CC=C[N+]([C@@H]2O[C@H](COP(=O)([O-])OP(=O)([O-])OC[C@H]3O[C@@H](N4C=NC5=C4N=CN=C5N)[C@H](O)[C@@H]3O)[C@@H](O)[C@H]2O)=C1
EC numbers: 1.1.1.185 (L-glycol dehydrogenase)

The same reaction in each source database:
- KEGG R03584 (L-glycol:NAD+ oxidoreductase): L-Glycol + NAD+ <=> 2-Hydroxycarbonyl compound + NADH + H+
- Rhea 10328: an L-glycol + NAD(+) = a 2-hydroxycarbonyl + NADH + H(+)
